4-ethylnaphthalen-1-yl-(1-pentylindol-3-yl)methanone
Homo sapiens, Comparative Toxicogenomics Database, MeSH C582338

4-ethylnaphthalen-1-yl-(1-pentylindol-3-yl)methanone binds to protein:
- CNR1, CNR2 (PMID 27449567)

4-ethylnaphthalen-1-yl-(1-pentylindol-3-yl)methanone metabolite results in increased activity of protein:
- CNR1, CNR2 (PMID 27779402)

4-ethylnaphthalen-1-yl-(1-pentylindol-3-yl)methanone results in increased activity of protein:
- CNR1, CNR2 (PMID 27779402)

Interactions in context:
- 4-ethylnaphthalen-1-yl-(1-pentylindol-3-yl)methanone metabolite promotes the reaction [ARRB2 protein binds to CNR1 protein] (PMID 27779402)
- 4-ethylnaphthalen-1-yl-(1-pentylindol-3-yl)methanone metabolite promotes the reaction [ARRB2 protein binds to CNR2 protein] (PMID 27779402)
- 4-ethylnaphthalen-1-yl-(1-pentylindol-3-yl)methanone promotes the reaction [ARRB2 protein binds to CNR1 protein] (PMID 27779402)
- 4-ethylnaphthalen-1-yl-(1-pentylindol-3-yl)methanone promotes the reaction [ARRB2 protein binds to CNR2 protein] (PMID 27779402)
- 4-ethylnaphthalen-1-yl-(1-pentylindol-3-yl)methanone binds to and results in increased activity of CNR1 protein (PMID 26875756)
- 4-ethylnaphthalen-1-yl-(1-pentylindol-3-yl)methanone inhibits the reaction [3-(2-hydroxy-4-(1,1-dimethylheptyl)phenyl)-4-(3-hydroxypropyl)cyclohexanol binds to CNR1 protein] (PMID 29113898)
- 4-ethylnaphthalen-1-yl-(1-pentylindol-3-yl)methanone inhibits the reaction [3-(2-hydroxy-4-(1,1-dimethylheptyl)phenyl)-4-(3-hydroxypropyl)cyclohexanol binds to CNR2 protein] (PMID 29113898)
- 4-ethylnaphthalen-1-yl-(1-pentylindol-3-yl)methanone inhibits the reaction [Serotonin binds to and results in increased activity of HTR2B protein] (PMID 27449567)
- 4-ethylnaphthalen-1-yl-(1-pentylindol-3-yl)methanone results in decreased expression of and results in decreased secretion of TNF protein (PMID 23494106)

Effects on cell and tissue processes:
- 4-ethylnaphthalen-1-yl-(1-pentylindol-3-yl)methanone affects cellular response to toxic substance, in MCF-7 Cells (PMID 23494106)
- 4-ethylnaphthalen-1-yl-(1-pentylindol-3-yl)methanone affects cellular response to toxic substance, in Mouth Mucosa, Epithelial Cells, Cell Line, Tumor (PMID 23494106)
- 4-ethylnaphthalen-1-yl-(1-pentylindol-3-yl)methanone affects DNA repair, in Hep G2 Cells (PMID 23494106)
- 4-ethylnaphthalen-1-yl-(1-pentylindol-3-yl)methanone affects DNA repair, in Mouth Mucosa, Epithelial Cells, Cell Line, Tumor (PMID 23494106)
- 4-ethylnaphthalen-1-yl-(1-pentylindol-3-yl)methanone affects negative regulation of tumor necrosis factor production, in Blood, Leukocytes, Mononuclear, Cells, Cultured (PMID 23494106)
- 4-ethylnaphthalen-1-yl-(1-pentylindol-3-yl)methanone results in decreased response to estrogen, in Bone Marrow, Cell Line (PMID 23494106)
